C1D: pathway-derived functional interactions
Reactome functional interaction network. Organism: Homo sapiens.

C1D acts on [activation] LAS1L, NOL9, PELP1, SENP3, TEX10, WDR18.
C1D acts on [catalysis] BMS1, DCAF13, DDX47, DDX49, DDX52, DHX37, EMG1, FBL, FCF1, HEATR1, IMP3, IMP4, KRR1, MPHOSPH10, NOC4L, NOL11, NOL6, NOP14, NOP56, NOP58, PDCD11, PWP2, RCL1, RPS14, RPS2, RPS6, RPS7, RPS9, RRP36, RRP7A, RRP9, SNU13, TBL3, UTP11, UTP14A, UTP15, UTP18, UTP20, UTP25, UTP3, UTP4, UTP6, WDR3, WDR36, WDR43, WDR46, WDR75.
C1D is acted on by [activation, same complex, same reaction, shared input] MTREX.
C1D is acted on by [activation, same complex, same reaction] EXOSC10.
C1D is acted on by [activation, same complex] EXOSC5.
C1D is functionally linked, without direction, to [same complex, same reaction] DIS3, MPHOSPH6.
C1D is functionally linked, without direction, to [same complex, shared input] NCBP1, NCBP2, PABPN1, PAPOLG, RBM26, RBM27, RBM7, SRRT, YTHDC1, YTHDC2, ZC3H18, ZC3H3, ZC3H4, ZCCHC8, ZFC3H1.
C1D is functionally linked, without direction, to [same complex] EXOSC1, EXOSC2, EXOSC3, EXOSC4, EXOSC6, EXOSC7, EXOSC8, EXOSC9, TENT4A, TENT4B, ZCCHC7.
C1D is functionally linked, without direction, to [same reaction] ERI1, ISG20L2.